Interplay between Nrf2 and Brf2 pathways
New tricks for an old dog: Brf2-dependent RNA Polymerase III transcription in oxidative stress and cancer. Jerome Gouge, et al. Transcription. 2018;9(1):61-66. PMC5791813, F1

Interplay between Nrf2 and Brf2 pathways. The Nrf2 pathway is activated through the redox stress: under basal conditions, Nrf2 is ubiquitinylated by Keap1 and Cul3 and targeted for proteosomal degradation. Under stress, the structure of Keap1 is altered and the newly synthesized Nrf2 molecules can translocate into the nucleus to form a complex with its binding partner sMAF and transcribe target genes. TFIIIB, composed of TBP, Bdp1 and Brf2, recruits the RNA polymerase III machinery to transcribe a small set of genes, including the SeCys tRNA. Brf2 is redox sensitive and, as a consequence, controls the transcriptional output in function of the redox state of the cell. Efficient translation of the phase II detoxification enzymes containing selenocysteine requires both high levels of their mRNA and high levels of SeCys tRNA. At low levels of stress, the proteins can be synthesized due to availability of both components, ensuring cell survival. At high levels of redox stress, however, the lack of SeCys tRNA results in impaired detoxification enzymes and redox homeostasis regulators, triggering apoptosis to protect the cells from further accumulation of damage.

Text mining of the figure suggests these Homo sapiens genes: KEAP1, CUL3, MT-TA
